Candidate Homo sapiens genes, from OCR of the figure and alias matching: PCSK1, GC, MSMP, PKD2

Caption: Material and methods workflow diagram. The workflow starts with the data acquisition block which gathers level three breast invasive cancer gene expression raw counts for tumour and normal datasets from The Cancer Genome Atlas (TCGA). Complementary annotation data are obtained from BioMart (Chromosome, %GC content, Entrez Gene IDs, and HUGO Gene Nomenclature Committee - HGNC - symbols). Then, the pre-processing block integrates both expression and annotation data necessary for quality control, such as bias detection (e.g. %GC content, gene length, etc.), within/between normalization and multidimensional principal component (PC) analysis noise reduction. After that, the processing block diverges into two complementary analyses: i) Differentially expressed genes (DEGs) discovery is carried out to find potential candidate genes between cases and controls; ii) Two whole genome-genome mutual information density distributions are built for each condition in order to construct similar networks and visualized with Cytoscape. Both DEGs and networks results are then submitted to functional analysis with Ingenuity Pathway Analysis (IPA). Finally, result exploration integrates PubMed literature together with functional results to obtain biological insight of the problem at hand.
Paper: RNA-Seq based genome-wide analysis reveals loss of inter-chromosomal regulation in breast cancer. Jesús Espinal-Enríquez, et al. Sci Rep. 2017;7:1760. PMC5431987, Figure 8
Pathway figure: Material and methods workflow diagram
